Molybdopterin biosynthesis in Edwardsiella ictaluri (strain 93-146)

Class: Cofactor biosynthesis

Member: GTP 3',8-cyclase, gene moaA (NT01EI_2640), UniProt C5B7H2, EC 4.1.99.22
  GTP + AH2 + S-adenosyl-L-methionine = (8S)-3',8-cyclo-7,8-dihydroguanosine 5'-triphosphate + 5'-deoxyadenosine + L-methionine + A + H(+) [RHEA:49576]
  Cofactors: [4Fe-4S] cluster
  Function: Catalyzes the cyclization of GTP to (8S)-3',8-cyclo-7,8-dihydroguanosine 5'-triphosphate.
  Evidence for the pathway: by sequence model
Member: Cyclic pyranopterin monophosphate synthase, gene moaC (NT01EI_2639), UniProt C5B7H1, EC 4.6.1.17
  (8S)-3',8-cyclo-7,8-dihydroguanosine 5'-triphosphate = cyclic pyranopterin phosphate + diphosphate [RHEA:49580]
  Evidence for the pathway: by sequence model
